Caption: . Metabolites in the lipid metabolism pathway detected by LAESI-MS in T lymphocytes.
Paper: Direct Detection of Diverse Metabolic Changes in Virally Transformed and Tax-Expressing Cells by Mass Spectrometry. Prabhakar Sripadi, et al. PLoS One. 2010;5(9):e12590. PMC2935367, Figure 10
Pathway figure: Direct Detection of Diverse Metabolic Changes in Virally Transformed and Tax-Expressing Cells by Mass Spectrometry
